bis(tri-n-butyltin)oxide
Homo sapiens, Comparative Toxicogenomics Database, MeSH C005961

Bis(tri-n-butyltin)oxide results in increased expression of mRNA:
- ACTN1, CLIC4, CTNNA1, CTNNB1, CXCR4, ITGA4, ITGAL, ITGB2, JAM3, MAPK14, NF1, PARD6B, PIK3CA, PIK3CB, PIK3CG, PRKCB, PTPN11, RASSF5, ROCK1, ROCK2, SYK, VAV3 (PMID 26314263)
- BACH2, BAG3, BCL2A1, BIRC3, CASP8, CD55, CDKN1A, CREBBP, CYCS, DEDD2, DNAJC1, DUSP6, EVI2A, GADD45A, GADD45B, PTEN, SIAH2, SIPA1, TNFAIP3, TNFRSF1A, TNFSF9 (PMID 24247028)
- ATF3, CD44, CD69, DDIT3, EDEM1, EIF2S1, ERN1, ERO1B, FASLG, GCLM, GPX2, GPX3, GPX7, GSTT2, HERPUD1, MAFG, NR4A1, PMAIP1, XBP1 (PMID 21601586)
- AKR1B10, AKR1C2, ASF1A, FBXO30, GCNT3 (PMID 26198647)
- DDIT4, KLF2, VPREB1 (PMID 24356939)
- ABCA1, ABCG1 (PMID 23824090)
- CYP1A1, CYP1A2 (PMID 21784029)
- CYP11A1 (PMID 28936609)

Bis(tri-n-butyltin)oxide results in decreased expression of mRNA:
- ABI3, ANG, CDK5R1, LAMB1, MAPK12, MYL5, PIK3CD, PLCG2, PLPP1 (PMID 26314263)
- EXOSC2, EXOSC7, GEMIN4, MYC, NOLC1, RHOH, RPL27A, RSL1D1 (PMID 24247028)
- BIK, GCLM, RAP1GAP, SLC7A11 (PMID 26198647)
- BCL2L1 (PMID 21601586)
- CYP19A1 (PMID 28936609)
- SHISA2 (PMID 24356939)

Bis(tri-n-butyltin)oxide results in increased expression of protein:
- ATF3, DDIT3, NR4A1, RELA (PMID 22613032)
- CYP1A1, CYP1A2 (PMID 21784029)

Bis(tri-n-butyltin)oxide affects the localization of protein:
- KEAP1, NFATC1 (PMID 21601586)
- ATF3 (PMID 22613032)

Bis(tri-n-butyltin)oxide results in decreased activity of protein:
- CYP19A1 (PMID 17599374)
- SRD5A2 (PMID 17218080)

Bis(tri-n-butyltin)oxide affects the expression of mRNA:
- PDE4DIP, SERP1 (PMID 24247028)

Bis(tri-n-butyltin)oxide results in increased cleavage of protein:
- CASP3 (PMID 22613032)

Interactions in context:
- bisphenol A promotes the reaction [bis(tri-n-butyltin)oxide results in decreased activity of CYP19A1 protein] (PMID 17599374)
- bis(tri-n-butyltin)oxide promotes the reaction [bisphenol A results in decreased activity of CYP19A1 protein] (PMID 17599374)
- bis(tri-n-butyltin)oxide promotes the reaction [Chlordecone results in decreased activity of CYP19A1 protein] (PMID 17599374)
- bis(tri-n-butyltin)oxide promotes the reaction [nonylphenol results in decreased activity of CYP19A1 protein] (PMID 17599374)
- Chlordecone promotes the reaction [bis(tri-n-butyltin)oxide results in decreased activity of CYP19A1 protein] (PMID 17599374)
- nonylphenol promotes the reaction [bis(tri-n-butyltin)oxide results in decreased activity of CYP19A1 protein] (PMID 17599374)
- bis(tri-n-butyltin)oxide results in increased phosphorylation of and affects the localization of RELA protein (PMID 22613032)

Effects on cell and tissue processes:
- bis(tri-n-butyltin)oxide affects ATP metabolic process, in Hep G2 Cells (PMID 32949729)
- bis(tri-n-butyltin)oxide affects ATP metabolic process, in Induced Pluripotent Stem Cells (PMID 32949729)
- bis(tri-n-butyltin)oxide affects ATP metabolic process, in Neural Stem Cells (PMID 32949729)
- [bis(tri-n-butyltin)oxide affects ATP metabolic process] which results in decreased abundance of Adenosine Triphosphate, in Hep G2 Cells (PMID 32949729)
- [bis(tri-n-butyltin)oxide affects ATP metabolic process] which results in decreased abundance of Adenosine Triphosphate, in Induced Pluripotent Stem Cells (PMID 32949729)
- [bis(tri-n-butyltin)oxide affects ATP metabolic process] which results in decreased abundance of Adenosine Triphosphate, in Neural Stem Cells (PMID 32949729)
- bis(tri-n-butyltin)oxide inhibits the reaction [CXCL12 protein results in increased cell chemotaxis], in Jurkat Cells (PMID 26314263)
- bis(tri-n-butyltin)oxide results in decreased cell population proliferation, in HEK293 Cells (PMID 17599374)
- bis(tri-n-butyltin)oxide results in increased negative regulation of cell population proliferation, in Hep G2 Cells (PMID 32949729)
- bis(tri-n-butyltin)oxide results in increased negative regulation of cell population proliferation, in Induced Pluripotent Stem Cells (PMID 32949729)
- bis(tri-n-butyltin)oxide results in increased negative regulation of cell population proliferation, in Neural Stem Cells (PMID 32949729)
